Imbalanced Coagulation in the Airway of Type-2 High Asthma with Comorbid Obesity
Imbalanced Coagulation in the Airway of Type-2 High Asthma with Comorbid Obesity. Jack T Womble, et al. J Asthma Allergy. 2021;14:967-980. PMC8364356, F2

Coagulation and Inflammatory Mediators Promoting Asthma Pathophysiology Increased adiposity promotes pro-inflammatory cytokine and adipokine production leading to chronic low-grade systemic inflammation. These mediators augment procoagulant factor production, contributing to increased asthma pathogenesis in Type-2 high asthma with comorbid obesity. Additionally, the impact of IL-6, TNF-α, IL-1β, monocyte chemoattractant protein-1 (MPC-1), and free fatty acids (FFAs) leads to insulin resistance, hepatic steatosis, and non-alcoholic fatty liver disease. In response to upregulated mediators, the airway experiences increased leukocyte infiltration, fibrosis, narrowing, mucin production, angiogenesis and hyperresponsiveness. The figure only includes coagulation mediators of the extrinsic and common pathway; the intrinsic coagulation mediators are beyond the scope of this review. Red arrows indicates contribution to worsening asthma and green arrows indicate improvement in asthma. Created with BioRender.com.
